Candidate Homo sapiens genes, from OCR of the figure and alias matching: CFTR, MT-CO1, MT-CO2, STIM1

Caption: Cartoon showing hypothetical activation of CFTR by cigarette smoke extract via prostanoid and store-operated cAMP signaling pathways. A: cigarette smoke stimulation of dual oxidases DUOX1/2 produces superoxide, which is dismutated to O2 and H2O2, which enters the cells. Intracellular H2O2 stimulates prostaglandin synthesis by cyclooxygenase 2 and secondary ROS induce fatty acid peroxidation and isoprostane synthesis. Prostaglandins and isoprostanes are released as autocrine signals that activate mainly EP4 receptors, stimulating adenylyl cyclase and raising local [cAMP]i, which leads to PKA phosphorylation and activation of CFTR. This pathway mediates stimulation by both cigarette smoke and H2O2. B: cigarette smoke extract (but not H2O2) also stimulates a second pathway by stimulating Ca2+ release from lysosomes and other acidic organelles and translocation of STIM1 to sites near the plasma membrane where it activates adenylyl cyclase as part of the store-operated cAMP signaling pathway. This mechanism may account for ~50% of the CFTR response to cigarette smoke extract but does not contribute significantly to stimulation by H2O2.
Paper: Cigarette smoke activates CFTR through ROS-stimulated cAMP signaling in human bronchial epithelial cells. Francis H. Wong, et al. Am J Physiol Cell Physiol. 2018 Jan 1;314(1):C118-C134. PMC5866379, F14
Pathway figure: Cartoon showing hypothetical activation of CFTR by cigarette smoke extract via prostanoid and store-operated cAMP signaling pathways
